6-alpha-D--1-4-alpha-D-Glucano--Glucan (cpd22197) in ModelSEED biochemistry

formula C24H42O21, charge 0, mass 666.0; SMILES OC[C@@H]1O[C@@H](OC[C@@H]2O[C@@H](O[C@@H]3[C@@H](O)[C@H](O)[C@H](O)O[C@H]3CO)[C@@H](O)[C@H](O)[C@H]2O[C@@H]2O[C@@H](CO)[C@H](O)[C@@H](O)[C@@H]2O)[C@@H](O)[C@H](O)[C@H]1O; InChIKey BYSGBSNPRWKUQH-HOEYSFAVSA-N

MetaCyc 6-alpha-D--1-4-alpha-D-Glucano--Glucan

Formed in:
- 2 H+ + 1-4-alpha-D-Glucan <=> 6-alpha-D--1-4-alpha-D-Glucano--Glucan (rxn27910, EC 2.4.1.18)
- POLY-GLUCOSYLATED-GLYCOGENINS <=> 6-alpha-D--1-4-alpha-D-Glucano--Glucan (rxn28348, EC 2.4.1.18)
Consumed in:
- 6-alpha-D--1-4-alpha-D-Glucano--Glucan <=> CPD-1790 (rxn28284, EC 3.2.1.68)